MNXR112390: 5''-phosphoribostamycin phosphohydrolase

Reaction: 5''-phosphoribostamycin + H2O = ribostamycin + phosphate
Mass and charge balanced.
EC numbers: 3.1.3.-; 3.1.3.88 (5''-phosphoribostamycin phosphatase)

The same reaction in each source database:
- KEGG R08899 (5''-phosphoribostamycin phosphohydrolase): 5''-Phosphoribostamycin + H2O <=> Ribostamycin + Orthophosphate
- MetaCyc RXN-13204: 5''-phosphoribostamycin + H2O => ribostamycin + phosphate
- Rhea 33971: 5''-phosphoribostamycin + H2O = ribostamycin + phosphate
- ModelSEED rxn15853 (5''-phosphoribostamycin phosphohydrolase; 5''-phosphoribostamycin phosphatase; R08899; vistamycin phosphate phosphatase): H2O + 5''-Phosphoribostamycin = Phosphate + Vistamycin
